Pathway: glycine biosynthesis
Organism: Natronomonas pharaonis (strain ATCC 35678 / DSM 2160 / CIP 103997 / JCM 8858 / NBRC 14720 / NCIMB 2260 / Gabara) (Halobacterium pharaonis)

Class: Amino-acid biosynthesis

Sub-pathway: glycine from L-serine
Step 1 of 1: Serine hydroxymethyltransferase, gene glyA (NP_2050A), UniProt Q3IRX5, EC 2.1.2.1
  (6R)-5,10-methylene-5,6,7,8-tetrahydrofolate + glycine + H2O = (6S)-5,6,7,8-tetrahydrofolate + L-serine [RHEA:15481]
  Cofactors: pyridoxal 5'-phosphate
  Location: Cytoplasm
  Function: Catalyzes the reversible interconversion of serine and glycine with tetrahydrofolate (THF) serving as the one-carbon carrier. Also exhibits THF-independent aldolase activity toward beta-hydroxyamino acids, producing glycine and aldehydes, via a retro-aldol mechanism.
  Evidence for the pathway: by sequence model
